Regulon: Glycine regulon
Species: Clostridium scindens ATCC 35704
Database: RegPrecise 3
Biological process: Glycine metabolism
Effector: Glycine
Regulator family: RF00504
Regulog: Glycine - Clostridiaceae
Regulator type: RNA regulatory element
Size: 11 genes in 2 operons
Method: comparative genomics reconstruction; positions are relative to the first gene's start codon

Regulated operons:
- potE. Element: GAAGTAGCGAGGAAG... at -198 (score 30.2); GATGGGACTCTGGAA... at -91 (score 48.5). Genes: potE (CLOSCI_00442): Amino acid permease family protein.
- grdX-grdE-grdB-grdB-trxB-trxA-grdA-grdA-grdC-grdD. Element: ATGATGTTTCTCAAG... at -205 (score 58.5). Genes: grdX (CLOSCI_00776): putative glycine reductase complex component; grdE (CLOSCI_00775): Glycine reductase component B (EC 1.21.4.2); grdB (CLOSCI_00774): Glycine reductase complex component B gamma subunit; grdB (CLOSCI_00773): Glycine reductase complex component B gamma subunit; trxB (CLOSCI_00772): Thioredoxin reductase (EC 1.8.1.9); trxA (CLOSCI_00771): Thioredoxin; grdA (CLOSCI_00770): Glycine reductase complex protein A; grdA (CLOSCI_00769): Glycine reductase complex protein A; grdC (CLOSCI_00768): Glycine reductase component C chain 1; grdD (CLOSCI_00767): Glycine reductase component C chain 2.
